Causal activity model. Organism: Homo sapiens.

1. receptor ligand activity, enabled by IGFBP7 [direct assay: PMID 38218180]
   input: CD93 [PMID 38218180]
   occurs in: extracellular region [PMID 38218180]
   part of: angiogenesis [PMID 38218180]
   directly positively regulates (+) step 2 (CD93 signaling receptor activity) [direct assay: PMID 38218180]
2. signaling receptor activity, enabled by CD93 [direct assay: PMID 28671670]
   occurs in: plasma membrane (part of endothelial cell) [GO_REF:0000054]
   part of: angiogenesis [PMID 28671670]

Gene products: CD93, IGFBP7

Model: IGFBP7-CD93 pair role in angiogenesis (Human)